Pyrimidine metabolism in Saccharomyces cerevisiae S288C
Subsystem of Smallbone2013 - Yeast metabolic model with modular rate law, merged with Pritchard 2002 (BioModels BIOMD0000000473), a genome-scale metabolic model of Saccharomyces cerevisiae S288C. It holds 14 reactions.
The model assigns no subsystems; reactions are grouped by the KEGG pathway of their KEGG reaction, so a group may be only a fragment of its pathway.

- 2 ATP + bicarbonate + L-glutamine <-> 2 ADP + carbamoyl phosphate + L-glutamate + phosphate in the cell. carbamoyl-phosphate synthase (glutamine-hydrolysing), no gene assigned. KEGG R00575.
- carbamoyl phosphate + L-aspartate <-> N-carbamoyl-L-aspartate + phosphate in the cell. aspartate carbamoyltransferase, no gene assigned. KEGG R01397.
- N-carbamoyl-L-aspartate <-> (S)-dihydroorotate in the cell. dihydroorotase, no gene assigned. KEGG R01993.
- (S)-dihydroorotate + NAD <-> orotate + NADH in the cell. dihydroorotate dehydrogenase, no gene assigned. KEGG R01869.
- orotate + PRPP <-> diphosphate + orotidine 5'-(dihydrogen phosphate) in the cell. orotate phosphoribosyltransferase, no gene assigned. KEGG R01870.
- orotidine 5'-(dihydrogen phosphate) <-> carbon dioxide + UMP in the cell. orotidine-5'-phosphate decarboxylase, no gene assigned. KEGG R00965.
- ATP + UMP <-> ADP + UDP in the cell. UMP kinase, no gene assigned. KEGG R00158.
- CDP <-> CMP + phosphate in the cell. nucleoside diphosphatase, no gene assigned. KEGG R00514.
- ATP + UDP <-> ADP + UTP in the cell. nucleoside-diphosphate kinase (ATP:UDP), no gene assigned. KEGG R00156.
- UTP + TRX1 <-> dUTP + TRX1 disulphide in the cell. ribonucleoside-triphosphate reductase (UTP), no gene assigned. KEGG R02023.
- dUTP <-> diphosphate + dUMP in the cell. dUTP diphosphatase, no gene assigned. KEGG R02100.
- 5,10-methylenetetrahydrofolate + dUMP <-> dihydrofolic acid + dTMP in the cell. thymidylate synthase, no gene assigned. KEGG R02101.
- CDP + TRX1 <-> dCDP + TRX1 disulphide in the cell. ribonucleotide reductase, no gene assigned. KEGG R02024.
- NADPH + TRX1 disulphide <-> NADP(+) + TRX1 in the cell. thioredoxin reductase (NADPH), no gene assigned. KEGG R02016.